all-trans-Hexaprenyl diphosphate (cpd00906) in ModelSEED biochemistry

formula C30H49O7P2, charge -3, mass 584.0; SMILES CC(C)=CCC/C(C)=C/CC/C(C)=C/CC/C(C)=C/CC/C(C)=C/CC/C(C)=C/COP(=O)([O-])OP(=O)([O-])[O-]; InChIKey NGFSMHKFTZROKJ-MMSZMYIBSA-K

Synonyms: (2E,6E,10E,14E,18E)-3,7,11,15,19,23-hexamethyltetracosa-2,6,10,14,18,22-hexaen-1-yl diphosphate; (2E,6E,10E,14E,18E)-3,7,11,15,19,23-hexamethyltetracosa-2,6,10,14,18,22-hexaen-1-yl diphosphate trianion; all-trans-hexaprenyl diphosphate trianion; hexaprenyl-diphosphate

KEGG C01230; MetaCyc ALL-TRANS-HEXAPRENYL-DIPHOSPHATE; ChEBI 58179; BiGG hexdp

Formed in:
- Isopentenyldiphosphate + pendp => PPi + all-trans-Hexaprenyl diphosphate (rxn03892, EC 2.5.1.-, 2.5.1.33)
- all-trans-Hexaprenyl diphosphate [inside] <=> all-trans-Hexaprenyl diphosphate [outside] (rxn13313)
- 3 Isopentenyldiphosphate + Farnesyldiphosphate => 3 PPi + all-trans-Hexaprenyl diphosphate (rxn13477, EC 2.5.1.83)
- 2 Isopentenyldiphosphate + Geranylgeranyl diphosphate => 2 PPi + all-trans-Hexaprenyl diphosphate (rxn16107, EC 2.5.1.82)
- H2O [inside] + ATP [inside] + all-trans-Hexaprenyl diphosphate [inside] => ADP [inside] + Phosphate [inside] + H+ [inside] + all-trans-Hexaprenyl diphosphate [outside] (rxn37983, EC 3.6.3.1)
Consumed in:
- Isopentenyldiphosphate + all-trans-Hexaprenyl diphosphate => PPi + all-trans-Heptaprenyl diphosphate (rxn03891, EC 2.5.1.-, 2.5.1.30)
- 4-Hydroxybenzoate + all-trans-Hexaprenyl diphosphate => PPi + 3-Hexaprenyl-4-hydroxybenzoate (rxn03894, EC 2.5.1.-, 2.5.1.39)
- all-trans-Hexaprenyl diphosphate + 1-4-Dihydroxy-2-naphthoate <=> CO2 + PPi + H+ + 2-Demethylmenaquinone6 (rxn13449)
- H+ + all-trans-Hexaprenyl diphosphate + 1-4-Dihydroxy-2-naphthoate => CO2 + PPi + DMKH2-6 (rxn21344, EC 2.5.1.74)
- 2 NADPH + 2 O2 + 2 S-Adenosyl-L-methionine + H+ + all-trans-Hexaprenyl diphosphate + 2,4-dihydroxybenzoate => 2 H2O + 2 NADP + CO2 + PPi + 2 S-Adenosyl-homocysteine + 2-hexaprenyl-3-methyl-5-hydroxy-6-methoxy-1,4-benzoquinol (rxn40868)
- ABEE + all-trans-Hexaprenyl diphosphate => PPi + 3-hexaprenyl-4-aminobenzoate (rxn41829)
- all-trans-Hexaprenyl diphosphate + Vanillate => PPi + 3-Hexaprenyl-4-hydroxy-5-methoxybenzoate (rxn43130)
- Protocatechuate + all-trans-Hexaprenyl diphosphate => PPi + 3-Hexaprenyl-4,5-dihydroxybenzoate (rxn43421)
- H+ + all-trans-Hexaprenyl diphosphate + 1,4-Dihydroxy-6-naphthoate => CO2 + PPi + DMKH2-6 (rxn44169)
- all-trans-Hexaprenyl diphosphate + 4-amino-3-methoxybenzoate => PPi + 3-hexaprenyl-4-amino-5-methoxybenzoate (rxn46729)
- all-trans-Hexaprenyl diphosphate => PPi + beta-hexaprene (rxn47652)
- all-trans-Hexaprenyl diphosphate + 1,4-Dihydroxy-6-naphthoate => PPi + 6-carboxydemethylmenaquinol-6 (rxn57229)